A drug

## Properties
* Formula: C23H22N6O2. 2HCl. H2O
* Exact mass: 504.1443
* Mol weight: 505.39

## Efficacy
* Antineoplastic, Janus kinase (JAK) inhibitor

## Diseases
* Myelofibrosis

## Targets
* JAK1
* JAK2
* JAK2* [HSA_VAR:3717v1]
* ACVR1 (ALK2)

## Pathways of the targets
* Cytokine-cytokine receptor interaction (hsa04060)
* Signaling pathways regulating pluripotency of stem cells (hsa04550)
* JAK-STAT signaling pathway (hsa04630)

## Metabolism
* Enzyme: CYP3A4, CYP2C8, CYP2C9, CYP2C19, CYP1A2

## Class
* Anti-inflammatory
* DG01985  Disease modifying anti-rheumatic drug (DMARD)
* DG02020  JAK inhibitor
* Metabolizing enzyme substrate
* DG01892  CYP1A2 substrate
* DG02918  CYP2C8 substrate
* DG01642  CYP2C9 substrate
* DG01639  CYP2C19 substrate
* DG01633  CYP3A/CYP3A4 substrate
* DG02913  CYP3A4 substrate

This drug is Momelotinib hydrochloride hydrate (JAN).
KEGG drug D10889
Also called: Momelotinib dihydrochloride monohydrate; Ojjaara (TN); Omjjara (TN)

## Classification
* Anatomical Therapeutic Chemical (ATC) classification > L ANTINEOPLASTIC AND IMMUNOMODULATING AGENTS > L01 ANTINEOPLASTIC AGENTS > L01E PROTEIN KINASE INHIBITORS > L01EJ Janus-associated kinase (JAK) inhibitors > L01EJ04 Momelotinib
* USP drug classification > Antineoplastics > Molecular Target Inhibitors > Momelotinib
* Therapeutic category of drugs in Japan > 4  Agents affecting cellular function > 42  Antineoplastics > 429  Miscellaneous > 4291  Other Antitumors
* Drug groups > Anti-inflammatory > DG01985  Disease modifying anti-rheumatic drug (DMARD) > DG02020  JAK inhibitor > DG01366  Momelotinib
* Drug groups > Metabolizing enzyme substrate > DG01892  CYP1A2 substrate > DG01366  Momelotinib
* Drug groups > Metabolizing enzyme substrate > DG02918  CYP2C8 substrate > DG01366  Momelotinib
* Drug groups > Metabolizing enzyme substrate > DG01642  CYP2C9 substrate > DG01366  Momelotinib
* Drug groups > Metabolizing enzyme substrate > DG01639  CYP2C19 substrate > DG01366  Momelotinib
* Drug groups > Metabolizing enzyme substrate > DG01633  CYP3A/CYP3A4 substrate > DG02913  CYP3A4 substrate > DG01366  Momelotinib
* Drug classes > Immunological agent > DG02020  JAK inhibitor
* Drug classes > Antirheumatic agent > DG01985  Disease modifying anti-rheumatic drug (DMARD)
* Target-based classification of drugs > Protein kinases > Receptor serine/threonine kinases (RSTK) > TGFBR1 family > ACVR1 (ALK2)
* Target-based classification of drugs > Protein kinases > Non-receptor tyrosine kinases > JAK family > JAK1
* Target-based classification of drugs > Protein kinases > Non-receptor tyrosine kinases > JAK family > JAK2
* Target-based classification of drugs > Protein kinases > Non-receptor tyrosine kinases > JAK family > JAK2* [HSA_VAR:3717v1]
* New drug approvals in the USA [br08319.html] > New molecular entities and new therapeutic biological products
* New drug approvals in Europe [br08329.html] > European public assessment reports (EPAR) authorised medicine
* New drug approvals in Japan [br08318.html] > Drugs with new active ingredients
* New drug approvals in the USA, Europe and Japan [br08328.html] > Approval dates by FDA, EMA and PMDA
* Drug metabolizing enzymes and transporters [br08309.html] > Drug metabolizing enzymes
* Pharmacogenomic biomarkers [br08341.html] > Somatic variations in targeted cancer therapies

## Comment
* Therapeutic category: 4291
* ATC code: L01EJ04
* Chemical structure group: DG01366
* Product (DG01366): D10889<JP/US>

## Cross-references
* PubChem: 336445207
